Organism: Homo sapiens
Source: CollecTRI2
Regulator class: candidate transcription cofactor
Content: signed links from curated resources and from text mining of abstracts (ExTRI2); counts in brackets are statements of an increase or a decrease

Activated targets (17):
- COL6A1 (collagen type VI alpha 1 chain): ExTRI2; PMID 23221806
- FUBP1 (far upstream element binding protein 1): ExTRI2; PMID 11239393
- MAP1LC3A (microtubule associated protein 1 light chain 3 alpha): ExTRI2; PMID 26031757
- HBB (hemoglobin subunit beta): ExTRI2; PMID 11734544
- CYP24A1 (cytochrome P450 family 24 subfamily A member 1): ExTRI2; PMID 15494306
- EREG (epiregulin): ExTRI2; PMID 12527756
- ERCC3 (ERCC excision repair 3, TFIIH core complex helicase subunit): ExTRI2 (2 up, 1 down); PMID 33381997, 8194528
- TP53 (tumor protein p53): ExTRI2, TRRUST (6 up, 1 down); PMID 22387547, 30409962, 21264535, 29362353, 12552590, 16865671, 9771945
- ESR1 (estrogen receptor 1): ExTRI2; PMID 10949034
- BAX (BCL2 associated X, apoptosis regulator): TRRUST; PMID 22387547
- GSK3B (glycogen synthase kinase 3 beta): ExTRI2; PMID 30146633
- CDK1 (cyclin dependent kinase 1): ExTRI2; PMID 7885450
- HIPK2 (homeodomain interacting protein kinase 2): ExTRI2; PMID 29362353
- PARP1 (poly(ADP-ribose) polymerase 1): ExTRI2; PMID 33495403
- CDKN1A (cyclin dependent kinase inhibitor 1A): ExTRI2, TRRUST (2 up, 0 down); PMID 22387547, 19274602, 32377720
- PPARG (peroxisome proliferator activated receptor gamma): ExTRI2; PMID 33993564
- LIG3 (DNA ligase 3): ExTRI2; PMID 8264637

Repressed targets (22):
- SI (sucrase-isomaltase): ExTRI2; PMID 30409962
- MMP1 (matrix metallopeptidase 1): ExTRI2 (1 up, 1 down); PMID 25605938
- ERG (ETS transcription factor ERG): ExTRI2 (0 up, 4 down); PMID 33993564
- MMP9 (matrix metallopeptidase 9): ExTRI2; PMID 32377720
- SPRR2B (small proline rich protein 2B): ExTRI2; PMID 33670118
- CDC25A (cell division cycle 25A): ExTRI2; PMID 29362353
- ICAM1 (intercellular adhesion molecule 1): ExTRI2; PMID 10667598
- ATF3 (activating transcription factor 3): ExTRI2; PMID 23989136
- MIR145 (microRNA 145): ExTRI2; PMID 29705342
- FLT1 (fms related receptor tyrosine kinase 1): ExTRI2; PMID 23989136
- NUP62 (nucleoporin 62): ExTRI2; PMID 26031757
- CDK4 (cyclin dependent kinase 4): ExTRI2 (0 up, 3 down); PMID 30146633
- GADD45A (growth arrest and DNA damage inducible alpha): ExTRI2; PMID 12767947
- CCND1 (cyclin D1): ExTRI2 (0 up, 5 down); PMID 30146633, 30409962, 32377720
- BCL2 (BCL2 apoptosis regulator): ExTRI2, TRRUST (0 up, 3 down); PMID 22387547, 30409962, 32377720
- CDK2 (cyclin dependent kinase 2): ExTRI2 (1 up, 2 down); PMID 29362353, 21264535, 7885450
- LAMTOR5 (late endosomal/lysosomal adaptor, MAPK and MTOR activator 5): TRRUST; PMID 22387547
- FLG (filaggrin): ExTRI2; PMID 33670118
- MYC (MYC proto-oncogene, bHLH transcription factor): ExTRI2 (1 up, 3 down); PMID 29362353, 11239393, 21264535, 32377720, 19015535
- VEGFA (vascular endothelial growth factor A): ExTRI2; PMID 32377720
- CDK7 (cyclin dependent kinase 7): ExTRI2; PMID 33993564
- AKT1 (AKT serine/threonine kinase 1): ExTRI2; PMID 32377720

Targets with no sign in the literature, given a positive sign by the database's default rules (15):
- XPA (XPA, DNA damage recognition and repair factor): TRRUST; PMID 24953096
- OXT (oxytocin/neurophysin I prepropeptide): ExTRI2; PMID 34500302
- HMGA2 (high mobility group AT-hook 2): ExTRI2; PMID 36382717
- E2F1 (E2F transcription factor 1): TRRUST; PMID 9400991
- LRRC23 (leucine rich repeat containing 23): ExTRI2; PMID 34500302
- HMGA1 (high mobility group AT-hook 1): ExTRI2; PMID 36382717
- VDR (vitamin D receptor): ExTRI2; PMID 15494306
- UBXN11 (UBX domain protein 11): ExTRI2; PMID 34500302
- AR (androgen receptor): ExTRI2; PMID 21157430
- CPD (carboxypeptidase D): TRRUST; PMID 12713809
- TTC34 (tetratricopeptide repeat domain 34): ExTRI2; PMID 34500302
- CSNK2B (casein kinase 2 beta): ExTRI2; PMID 1694965
- SCRT2 (scratch family transcriptional repressor 2): ExTRI2; PMID 34500302
- USH2A (usherin): ExTRI2; PMID 34500302
- ERCC1 (ERCC excision repair 1, endonuclease non-catalytic subunit): ExTRI2; PMID 12433725

Regulator: ERCC2 (ERCC excision repair 2, TFIIH core complex helicase subunit)
